Organism: Homo sapiens
Modification: acetylation

Substrates and sites (the sources may list a subunit or partner of the modifying enzyme):
H3-3B: Lys10 [SIGNOR; PMID 34811519]; Lys15 [SIGNOR; PMID 34811519]
H3-4: Lys10 [SIGNOR; PMID 34811519]; Lys15 [SIGNOR; PMID 34811519]
H3-5: Lys10 [SIGNOR; PMID 34811519]; Lys15 [SIGNOR; PMID 34811519]
H3-7: Lys10 [SIGNOR; PMID 34811519]; Lys15 [SIGNOR; PMID 34811519]
H3C13: Lys10 [SIGNOR; PMID 34811519]; Lys15 [SIGNOR; PMID 34811519]
H3C3: Lys10 [SIGNOR; PMID 34811519]; Lys15 [SIGNOR; PMID 34811519]
H3Y1: Lys10 [SIGNOR; PMID 34811519]
H3Y2: Lys10 [SIGNOR; PMID 34811519]

Enzyme: TAF5L
Protein name: TAF5-like RNA polymerase II p300/CBP-associated factor-associated factor 65 kDa subunit 5L